Pathway: tetrahydrofolate interconversion
Organism: Francisella tularensis subsp. tularensis (strain FSC 198)

Class: One-carbon metabolism

Member: Bifunctional protein FolD, gene folD (FTF0892), UniProt Q14HV5, EC 1.5.1.5, 3.5.4.9
  (6R)-5,10-methylene-5,6,7,8-tetrahydrofolate + NADP(+) = (6R)-5,10-methenyltetrahydrofolate + NADPH [RHEA:22812]
  (6R)-5,10-methenyltetrahydrofolate + H2O = (6R)-10-formyltetrahydrofolate + H(+) [RHEA:23700]
  Function: Catalyzes the oxidation of 5,10-methylenetetrahydrofolate to 5,10-methenyltetrahydrofolate and then the hydrolysis of 5,10-methenyltetrahydrofolate to 10-formyltetrahydrofolate.
  Evidence for the pathway: by sequence model
Member: Serine hydroxymethyltransferase, gene glyA (FTF1241), UniProt Q14GZ5, EC 2.1.2.1
  (6R)-5,10-methylene-5,6,7,8-tetrahydrofolate + glycine + H2O = (6S)-5,6,7,8-tetrahydrofolate + L-serine [RHEA:15481]
  Cofactors: pyridoxal 5'-phosphate
  Location: Cytoplasm
  Evidence for the pathway: by sequence model
